# Mimiviridae putative ATP-dependent RNA helicase
KEGG ortholog K26905

Functional classification:
KEGG Orthology (KO) > Not Included in Pathway or Brite > Unclassified: genetic information processing > Viral proteins
